Dusp22 (MGI:MGI:1915926)
GO-CAM causal activity model. Organism: Mus musculus.

Annotated activities:
- Dusp22 acts causally upstream of or within negative regulation of T cell mediated immunity [mutant phenotype: PMID 24714587]
- Dusp22 acts causally upstream of or within transforming growth factor beta receptor signaling pathway (occurs in bone marrow cell) [mutant phenotype: PMID 12138158]
- Dusp22 acts causally upstream of or within regulation of cell population proliferation [mutant phenotype: PMID 12138158]
- Dusp22 acts causally upstream of or within negative regulation of transcription by RNA polymerase II [sequence orthology: GO_REF:0000008]
- Dusp22 acts causally upstream of or within positive regulation of JNK cascade [direct assay: PMID 12138158]
- Dusp22 acts causally upstream of or within negative regulation of T cell activation [mutant phenotype: PMID 24714587]
- Dusp22 acts causally upstream of or within negative regulation of T cell receptor signaling pathway [mutant phenotype: PMID 24714587]
- Dusp22 has protein binding [physical interaction: PMID 12138158]
- Dusp22 has protein tyrosine phosphatase activity; input Lck [direct assay: PMID 24714587]
- Dusp22 has protein tyrosine/serine/threonine phosphatase activity [sequence orthology: PMID 12138158]